3 reactions in ModelSEED biochemistry, ordered through shared intermediates.

1. NADH + O2 + 2 H+ + m-Cresotic acid => H2O + NAD + CO2 + 4-Methylcatechol
  salicylate,NADH:oxygen oxidoreductase (1-hydroxylating,decarboxylating), rxn04748; EC 1.14.13.1
2. NADH + O2 + 2 H+ + 5-methylsalicylate => H2O + NAD + CO2 + 4-Methylcatechol
  5-methylsalicylate hydroxylase, rxn20843; EC 1.14.13.1
3. NADH + O2 + 2 H+ + 2,4-dihydroxybenzoate => H2O + NAD + CO2 + 4-Methylcatechol
  4-methylsalicylate hydroxylase, rxn45096

The MetaCyc pathway above is methylsalicylate degradation.
Classes: Aromatic Compound Degradation; Degradation/Utilization/Assimilation